3 reactions in ModelSEED biochemistry, ordered through shared intermediates.

1. RXN-12548.c (rxn22990): Retinol + Cellular-Retinol-Binding-Proteins <=> CRPB-all-trans-Retinol
2. retinene oxidase (rxn20773): H2O + NAD + CRPB-all-trans-Retinol <=> NADH + 4 H+ + Tretin M. EC 1.17.3.-
3. RXN-12549.c (rxn22991): Retinol + Retinol-Binding-Proteins <=> RPB-Retinol

These steps belong to the MetaCyc pathway retinoate biosynthesis II.
Classes: Vitamin A Biosynthesis; Vitamin Biosynthesis; Cofactor, Prosthetic Group, Electron Carrier, and Vitamin Biosynthesis